Curated chemical-gene interactions, Comparative Toxicogenomics Database
Organism: Gallus gallus

The compound results in decreased expression of mRNA:
- AR, CASP3, SLC4A2, SLC7A5, SRD5A1, SRD5A3, SULT6B1 (PMID 26318274)

The compound metabolite results in decreased expression of mRNA:
- AR, CDKN1A, SLC7A5, SRD5A1, SRD5A3, SULT6B1 (PMID 26318274)

The compound results in increased expression of mRNA:
- COX2, GSTA3, PTGS2 (PMID 26318274)

The compound metabolite results in increased expression of mRNA:
- GSTA3 (PMID 26318274)

Interactions in context:
- the compound inhibits the reaction [Testosterone results in increased activity of AR protein] (PMID 26318274)
- the compound metabolite inhibits the reaction [Testosterone results in increased activity of AR protein] (PMID 26318274)

Compound: 2,3-dibromopropyl-2,4,6-tribromophenyl ether (MeSH C547124)
